SLC12A6 (Homo sapiens): relations recorded in PhosphoSitePlus

SLC12A6 has its phosphorylation controlled by STK39 [PMID 19665974, 23186163, 23312004, 23836654, 24043619, 24393035 and 3 more]; WNK1 [PMID 19665974, 20068231, 20363803, 21712546, 22424773, 23186163 and 7 more]; WNK3 [PMID 19665974, 20068231, 20363803, 21712546, 22424773, 23186163 and 7 more].